Equation: UDP-N-acetyl-alpha-D-muramoyl-L-alanyl-D-glutamate + L-lysine + ATP = UDP-N-acetyl-alpha-D-muramoyl-L-alanyl-gamma-D-glutamyl-L-lysine + ADP + phosphate + H(+)
Left side:
- UDP-N-acetyl-alpha-D-muramoyl-L-alanyl-D-glutamate [UDP-N-acetyl-α-D-muramoyl-L-alanyl-D-glutamate(4−)]: CHEBI:83900; formula C28H39N5O23P2, charge -4; SMILES CC(=O)N[C@H]1[C@@H](OP(=O)([O-])OP(=O)([O-])OC[C@H]2O[C@@H](n3ccc(=O)[nH]c3=O)[C@H](O)[C@@H]2O)O[C@H](CO)[C@@H](O)[C@@H]1O[C@H](C)C(=O)N[C@@H](C)C(=O)N[C@H](CCC(=O)[O-])C(=O)[O-]
- L-lysine [L-lysinium(1+)]: CHEBI:32551; formula C6H15N2O2, charge 1; SMILES [NH3+]CCCC[C@H]([NH3+])C(=O)[O-]
- ATP [ATP(4−)]: CHEBI:30616; formula C10H12N5O13P3, charge -4; SMILES Nc1ncnc2c1ncn2[C@@H]1O[C@H](COP(=O)([O-])OP(=O)([O-])OP(=O)([O-])[O-])[C@@H](O)[C@H]1O
Right side:
- UDP-N-acetyl-alpha-D-muramoyl-L-alanyl-gamma-D-glutamyl-L-lysine [UDP-N-acetyl-α-D-muramoyl-L-alanyl-D-γ-glutamyl-L-lysinate(3−)]: CHEBI:83903; formula C34H52N7O24P2, charge -3; SMILES CC(=O)N[C@H]1[C@@H](OP(=O)([O-])OP(=O)([O-])OC[C@H]2O[C@@H](n3ccc(=O)[nH]c3=O)[C@H](O)[C@@H]2O)O[C@H](CO)[C@@H](O)[C@@H]1O[C@H](C)C(=O)N[C@@H](C)C(=O)N[C@H](CCC(=O)N[C@@H](CCCC[NH3+])C(=O)[O-])C(=O)[O-]
- ADP [ADP(3−)]: CHEBI:456216; formula C10H12N5O10P2, charge -3; SMILES Nc1ncnc2c1ncn2[C@@H]1O[C@H](COP(=O)([O-])OP(=O)([O-])[O-])[C@@H](O)[C@H]1O
- phosphate [hydrogenphosphate]: CHEBI:43474; formula HO4P, charge -2; SMILES O=P([O-])([O-])O
- H(+) [hydron]: CHEBI:15378; formula H, charge 1; SMILES [H+]
Reaction SMILES (left to right): CC(=O)N[C@H]1[C@@H](OP(=O)([O-])OP(=O)([O-])OC[C@H]2O[C@@H](N3C=CC(=O)NC3=O)[C@H](O)[C@@H]2O)O[C@H](CO)[C@@H](O)[C@@H]1O[C@H](C)C(=O)N[C@@H](C)C(=O)N[C@H](CCC(=O)[O-])C(=O)[O-].[NH3+]CCCC[C@H]([NH3+])C(=O)[O-].NC1=NC=NC2=C1N=CN2[C@@H]1O[C@H](COP(=O)([O-])OP(=O)([O-])OP(=O)([O-])[O-])[C@@H](O)[C@H]1O>>CC(=O)N[C@H]1[C@@H](OP(=O)([O-])OP(=O)([O-])OC[C@H]2O[C@@H](N3C=CC(=O)NC3=O)[C@H](O)[C@@H]2O)O[C@H](CO)[C@@H](O)[C@@H]1O[C@H](C)C(=O)N[C@@H](C)C(=O)N[C@H](CCC(=O)N[C@@H](CCCC[NH3+])C(=O)[O-])C(=O)[O-].NC1=NC=NC2=C1N=CN2[C@@H]1O[C@H](COP(=O)([O-])OP(=O)([O-])[O-])[C@@H](O)[C@H]1O.O=P([O-])([O-])O.[H+]
Status: approved, chemically balanced.

Enzymes curated in Swiss-Prot (38 proteins, 38 organisms):
- Staphylococcus aureus (strain NCTC 8325 / PS 47): murE (Q2FZP6; experimental; PMID:14114846, PMID:20659527)
- Streptococcus pyogenes serotype M1: murE (Q9A196; experimental)
- Thermotoga maritima (strain ATCC 43589 / DSM 3109 / JCM 10099 / NBRC 100826 / MSB8): murE (Q9WY79; experimental; PMID:16595662)
- Enterococcus faecalis (strain ATCC 700802 / V583): murE (Q838A4; by sequence model)
- Staphylococcus aureus (strain COL): murE (O86491; by sequence model)
- Staphylococcus aureus (strain MRSA252): murE (Q6GI66; by sequence model)
- Staphylococcus aureus (strain MSSA476): murE (Q6GAQ9; by sequence model)
- Staphylococcus aureus (strain MW2): murE (Q8NXC2; by sequence model)
- Staphylococcus aureus (strain Mu3 / ATCC 700698): murE (A7X0P6; by sequence model)
- Staphylococcus aureus (strain Mu50 / ATCC 700699): murE (P65479; by sequence model)
- Staphylococcus aureus (strain N315): murE (P65480; by sequence model)
- Staphylococcus aureus (strain USA300): murE (Q2FI59; by sequence model)
- Staphylococcus aureus (strain bovine RF122 / ET3-1): murE (Q2YWY9; by sequence model)
- Staphylococcus epidermidis (strain ATCC 12228 / FDA PCI 1200): murE (Q8CPR2; by sequence model)
- Staphylococcus epidermidis (strain ATCC 35984 / DSM 28319 / BCRC 17069 / CCUG 31568 / BM 3577 / RP62A): murE (Q5HQE6; by sequence model)
- Staphylococcus haemolyticus (strain JCSC1435): murE (Q4L525; by sequence model)
- Streptococcus agalactiae serotype III (strain NEM316): murE (Q8E4E0; by sequence model)
- Streptococcus agalactiae serotype Ia (strain ATCC 27591 / A909 / CDC SS700): murE (Q3K0C1; by sequence model)
- Streptococcus agalactiae serotype V (strain ATCC BAA-611 / 2603 V/R): murE (Q8DYT2; by sequence model)
- Streptococcus mutans serotype c (strain ATCC 700610 / UA159): murE (Q8DST2; by sequence model)
- Streptococcus pneumoniae (strain ATCC BAA-255 / R6): murE (Q8CWQ5; by sequence model)
- Streptococcus pneumoniae serotype 2 (strain D39 / NCTC 7466): murE (Q04JL8; by sequence model)
- Streptococcus pneumoniae serotype 4 (strain ATCC BAA-334 / TIGR4): murE (Q97PS1)
- Streptococcus pyogenes serotype M12 (strain MGAS9429): murE (Q1JN87; by sequence model)
- Streptococcus pyogenes serotype M18 (strain MGAS8232): murE (Q8P2B4; by sequence model)
- Streptococcus pyogenes serotype M2 (strain MGAS10270): murE (Q1JID8; by sequence model)
- Streptococcus pyogenes serotype M28 (strain MGAS6180): murE (Q48V28; by sequence model)
- Streptococcus pyogenes serotype M3 (strain ATCC BAA-595 / MGAS315): murE (P0DC54; by sequence model)
- Streptococcus pyogenes serotype M3 (strain SSI-1): murE (P0DC55; by sequence model)
- Streptococcus pyogenes serotype M4 (strain MGAS10750): murE (Q1J890; by sequence model)
- Streptococcus pyogenes serotype M5 (strain Manfredo): murE (A2RG75; by sequence model)
- Streptococcus pyogenes serotype M6 (strain ATCC BAA-946 / MGAS10394): murE (Q5XDM7; by sequence model)
- Streptococcus sanguinis (strain SK36): murE (A3CPL6; by sequence model)
- Streptococcus suis (strain 05ZYH33): murE (A4VU28; by sequence model)
- Streptococcus suis (strain 98HAH33): murE (A4W0C1; by sequence model)
- Streptococcus thermophilus (strain ATCC BAA-250 / LMG 18311): murE (Q5M5V0; by sequence model)
- Streptococcus thermophilus (strain ATCC BAA-491 / LMD-9): murE (Q03M85; by sequence model)
- Streptococcus thermophilus (strain CNRZ 1066): murE (Q5M1B4; by sequence model)

Literature: PMID:11699883, PMID:14114846

Enzyme classification: EC 6.3.2.7, UDP-N-acetylmuramoyl-L-alanyl-D-glutamate--L-lysine ligase
Gene Ontology function: GO:0047482 UDP-N-acetylmuramoyl-L-alanyl-D-glutamate-L-lysine ligase activity
Cross-references: MetaCyc 6.3.2.7-RXN; KEGG R02786
Comment: Published in: "Cloning, expression and characterization of the Streptococcus pyogenes murE gene encoding a UDP-MurNAc-L-alanyl-D-glutamate: L-lysine ligase." Triolo T.A., Chabin R.M., Pompliano D.L. Enzyme Microb. Technol. 35:300-308(2004)
Rhea entry RHEA:17969.
